Biosynthesis of phaseolotoxin in Pseudomonas syringae

Organism: Pseudomonas syringae (NCBI taxon 317)
Biosynthetic class: other
Locus: U27310.1
Annotation: completeness unknown, quality questionable.

Compounds
phaseolotoxin: C15H34N9O8PS, 531.1989 Da; SMILES C[C@H](C(=O)N[C@H](CCCCN=C(N)N)C(=O)O)NC(=O)[C@@H](CCCNP(=O)(N)NS(=O)(=O)O)N; bioactivity: phytotoxic; database ids pubchem:5485204

Genes, in cluster order
AAC25606.1 (253 aa, + strand): unknown
AAC25607.1 (181 aa, + strand): unknown
AAC25608.1 (394 aa, + strand): unknown. predicted role: biosynthetic, additional; domain order Aminotran_3
AAC25609.1 (154 aa, + strand): unknown. domain order Polyketide_cyc
AAC25610.1 (378 aa, + strand): unknown. predicted role: biosynthetic, additional; domain order NAD_binding_4
AAC25611.1 (327 aa, + strand): unknown

References: PMID 9353942, PMID 17237165